Ethinyl Estradiol
Alligator mississippiensis, Comparative Toxicogenomics Database, MeSH D004997

Interactions in context:
- Ethinyl Estradiol inhibits the reaction [Estradiol binds to ESR1 protein] (PMID 19022364)
